EC 4.2.1.119: enoyl-CoA hydratase 2 (BRENDA) (part 3 of 3)

Protein in Haloferax mediterranei: C439_03073 (I3R4N1) (i.e. Halobacterium mediterranei) [Liu 2016]
Natural substrates and products in Haloferax mediterranei: (2E)-2-enoyl-CoA + H2O <=> (3R)-3-hydroxyacyl-CoA [Liu 2016]
Function in Haloferax mediterranei: evolution (all HFX-gene encoded proteins contain a MaoC-like domain (pfam01575), similar to PhaJAc, which is involved in PHA biosynthesis for supplying (R)-3HB-CoA from fatty acid beta-oxidation) [Liu 2016]; malfunction (polyhydroxyalkanoate contents are slightly reduced in a phaJ deletion mutant DELTAphaJ1 compared to wild-type) [Liu 2016]; metabolism (as the hydration reaction catalyzed by R-ECHs is a reversible process, R-ECHs may be involved in PHA degradation as well as in PHA biosynthesis) [Liu 2016]; physiological function ((R)-specific enoyl-CoA hydratase mediates polyhydroxyalkanoate mobilization in Haloferax mediterranei. Enoyl coenzyme A (enoyl-CoA) hydratases (ECHs) reversibly catalyze the syn and anti hydration of 2-enoyl-CoA to produce (S)- or (R)-3-hydroxyacyl-CoA (3HA-CoA). The (S)-specific ECHs (S-ECHs, EC 4.2.1.17) are involved in fatty acid beta-oxidation. Through catalyzing the hydration of intermediates in fatty acid beta-oxidation, the (R)-specific ECHs (R-ECHs) may play an important role in fatty acid metabolism in eukaryotes and in polyhydroxyalkanoate (PHA) biosynthesis in bacteria. Function of PhaJ1 on PHA mobilization) [Liu 2016]
Variants in Haloferax mediterranei: polyhydroxyalkanoate contents are slightly reduced in a phaJ deletion mutant DELTAphaJ1 compared to wild-type. phaJ1 gene complementation is performed in Haloferax mediterranei EPSDELTAphaJ1. GC analysis demonstrates that the mutant strain Haloferax mediterranei EPSDELTAphaJ1 utilizes much less amount of accumulated PHA than that of the wild-type Haloferax mediterranei EPS. In contrast, compared to the strain Haloferax mediterranei EPSDELTAphaJ (pWL502) harboring empty plasmid, the phaJ1 complementation strain Haloferax mediterranei EPSDELTAphaJ1 (pWLJ1) harboring the PhaJ1-expression plasmid significantly increases PHA degradation [Liu 2016]
Cloning in Haloferax mediterranei: gene phaJ or HFX_1483, DNA and amino acid sequence determination and analysis, genetic analysis of putative R-ECH homologous proteins encoded by genes HFX_2901, 5217, 6361, and 6433, [Liu 2016]
Names used in Haloferax mediterranei: (R)-specific ECH [Liu 2016]; (R)-specific enoyl-CoA hydratase [Liu 2016]; HFX_1483 [Liu 2016]; phaJ [Liu 2016]; PhaJ1 [Liu 2016]; R-ECH [Liu 2016]

Protein in Saccharomyces cerevisiae: FOX2 (Q02207) (fox2 mutant strain) [Hiltunen 1992]
Natural substrates and products in Saccharomyces cerevisiae: (2E)-2-enoyl-CoA + H2O -> (3R)-3-hydroxyacyl-CoA [Hiltunen 1992]
Variants in Saccharomyces cerevisiae: DELTA629-990 (truncated version (lacking the carboxyl-terminal 271 amino acids). The truncated form contains only the D-3-hydroxyacyl-CoA dehydrogenase activity) [Hiltunen 1992]
Purification in Saccharomyces cerevisiae: the FOX2 gene is overexpressed from a multicopy vector (YEp352) in Saccharomyces cerevisiae and the gene product purified to apparent homogenity. A truncated version of MFP lacking 271 carboxyl-terminal amino acids is also overexpressed and purified [Hiltunen 1992]
Names used in Saccharomyces cerevisiae: 2-enoyl-CoA hydratase 2 (part of the multifunctional enzyme (MHE)) [Hiltunen 1996]; 2-enoyl-CoA hydratase 2 (part of the multifunctional protein (MFP) containing crotonase, L-3-hydroxyacyl-CoA dehydrogenase, D-3-hydroxyacyl-CoA dehydrogenase, and 3-hydroxyacyl-CoA epimerase) [Hiltunen 1992]; 2-enoyl-CoA hydratase 2 (domain of multifunctional enzyme type 2 (MFE-2), (3R)-hydroxyacyl-CoA dehydrogenase/2-enoyl-CoA hydratase 2) [Qin 1999]

Protein in Escherichia coli: The classification is ambiguous because the stereochemistry of the reaction product is not exactly determined [Park 2003]
Natural substrates and products in Escherichia coli: MaoC is an enoyl-CoA hydratase which is involved in converting enoyl-CoAs to (R)-3-hydroxyacyl coenzyme A in fadB mutant Escherichia coli. Metabolic link between fatty acid metabolism and polyhydroxyalkanoate biosynthesis [Park 2003]
Substrates and products in Escherichia coli: crotonyl-CoA + H2O -> ? (the classification is ambiguous because the stereochemistry of the reaction product is not exactly determined) [Park 2003]
pH optimum in Escherichia coli: 8 (assay at) [Park 2003]
Names used in Escherichia coli: MaoC [Park 2003]; MaoC (the classification is ambiguous because the stereochemistry of the reaction product is not exactly determined) [Park 2003]

Protein in Cupriavidus necator H16 / ATCC 23440 / NCIB 10442 / S-10-1: presence of 16 orthologues of R-specific enoyl-CoA hydratase, among which three proteins shares high homologies with the enzyme specific to enoyl-CoAs of medium chain length encoded by phaJ4 from Pseudomonas aeruginosa [Kawashima 2012]
Natural substrates and products in Cupriavidus necator H16 / ATCC 23440 / NCIB 10442 / S-10-1: (3R)-3-hydroxyacyl-CoA -> (2E)-2-enoyl-CoA + H2O [Kawashima 2012]
Substrates and products in Cupriavidus necator H16 / ATCC 23440 / NCIB 10442 / S-10-1: (3R)-3-hydroxyacyl-CoA -> (2E)-2-enoyl-CoA + H2O (recombinant forms of the three proteins, PhaJ4aRe to PhaJ4cRe, show enoyl-CoA hydratase activity with R specificity, and the catalytic efficiencies are elevated as the substrate chain length increases from C4 to C8. PhaJ4aRe and PhaJ4bRe show over 10fold higher catalytic efficiency than PhaJ4cRe) [Kawashima 2012]; engineered Ralstonia eutropha strains as host strains for PhaJ4aRe to PhaJ4cRe are capable of synthesizing poly((R)-3-hydroxybutyrate-co-(R)-3-hydroxyhexanoate) from soybean oil, but only PhaJ4aRe is one of the major enzymes supplying the (R)-3-hydroxyhexanoate-CoA monomer through beta-oxidation, pathway overview [Kawashima 2012]

Protein in Bacillus cereus YB-4: A0A150CP14 [Kihara 2017]
Natural substrates and products in Bacillus cereus YB-4: (2E)-2-enoyl-CoA + H2O <=> (3R)-3-hydroxyacyl-CoA [Kihara 2017]
Substrates and products in Bacillus cereus YB-4: (2E)-crotonyl-CoA + H2O <=> (3R)-3-hydroxybutanoyl-CoA [Kihara 2017]; PhaJYB4 activity is thought to be specific for short chain-length enoyl-CoA [Kihara 2017]

Protein in Rattus norvegicus Wistar: studied in [Kashiwayama 2010]
Substrates and products in Rattus norvegicus Wistar: identification of substrate binding sites, residues Trp249 to Arg251, using a photoreactive palmitic acid analogue bearing a diazirine moiety as a photophore in photoaffinity labeling of purified rat liver peroxisomes, ligand preparation, overview. The labeling efficiency competitively decreases in the presence of palmitoyl-CoA [Kashiwayama 2010]

Protein in Arabidopsis thaliana Col-0: ECH2 (Q8VYI3) (mutant fugu5-1) [Katano 2016]
Natural substrates and products in Arabidopsis thaliana Col-0: (2E)-2-enoyl-CoA + H2O <=> (3R)-3-hydroxyacyl-CoA [Katano 2016]

Protein in Haloferax mediterranei ATCC 33500 / DSM 1411 / JCM 8866 / NBRC 14739 / NCIMB 2177 / R-4: C439_03073 (I3R4N1) (i.e. Halobacterium mediterranei) [Liu 2016]
Natural substrates and products in Haloferax mediterranei ATCC 33500 / DSM 1411 / JCM 8866 / NBRC 14739 / NCIMB 2177 / R-4: (2E)-2-enoyl-CoA + H2O <=> (3R)-3-hydroxyacyl-CoA [Liu 2016]

References:
[Park 2003] Park, S.J.; Lee, S.Y. Identification and characterization of a new enoyl coenzyme A hydratase involved in biosynthesis of medium-chain-length polyhydroxyalkanoates in recombinant Escherichia coli (2003), J. Bacteriol., 185, 5391-5397.
[Hiltunen 1996] Hiltunen, J.K.; Filppula, S.A.; Koivuranta, K.T.; Siivari, K.; Qin, Y.M.; Haeyrinen, H.M. Peroxisomal beta-oxidation and polyunsaturated fatty acids (1996), Ann. N. Y. Acad. Sci., 804, 116-128.
[Hiltunen 1992] Hiltunen, J.K.; Wenzel, B.; Beyer, A.; Erdmann, R.; Fossa, A.; Kunau, W.H. Peroxisomal multifunctional beta-oxidation protein of Saccharomyces cerevisiae. Molecular analysis of the fox2 gene and gene product (1992), J. Biol. Chem., 267, 6646-6653.
[Qin 1999] Qin, Y.M.; Marttila, M.S.; Haapalainen, A.M.; Siivari, K.M.; Glumoff, T.; Hiltunen, J.K. Yeast peroxisomal multifunctional enzyme: (3R)-hydroxyacyl-CoA dehydrogenase domains A and B are required for optimal growth on oleic acid (1999), J. Biol. Chem., 274, 28619-28625.
[Kashiwayama 2010] Kashiwayama, Y.; Tomohiro, T.; Narita, K.; Suzumura, M.; Glumoff, T.; Hiltunen, J.K.; Van Veldhoven, P.P.; Hatanaka, Y.; Imanaka, T. Identification of a substrate-binding site in a peroxisomal beta-oxidation enzyme by photoaffinity labeling with a novel palmitoyl derivative (2010), J. Biol. Chem., 285, 26315-26325.
[Kawashima 2012] Kawashima, Y.; Cheng, W.; Mifune, J.; Orita, I.; Nakamura, S.; Fukui, T. Characterization and functional analyses of R-specific enoyl coenzyme A hydratases in polyhydroxyalkanoate-producing Ralstonia eutropha (2012), Appl. Environ. Microbiol., 78, 493-502.
[Kihara 2017] Kihara, T.; Hiroe, A.; Ishii-Hyakutake, M.; Mizuno, K.; Tsuge, T. Bacillus cereus-type polyhydroxyalkanoate biosynthetic gene cluster contains R-specific enoyl-CoA hydratase gene (2017), Biosci. Biotechnol. Biochem., 81, 1627-1635 .
[Katano 2016] Katano, M.; Takahashi, K.; Hirano, T.; Kazama, Y.; Abe, T.; Tsukaya, H.; Ferjani, A. Suppressor screen and phenotype analyses revealed an emerging role of the monofunctional peroxisomal enoyl-CoA hydratase 2 in compensated cell enlargement (2016), Front. Plant Sci., 7, 132 .
[Liu 2016] Liu, G.; Cai, S.; Hou, J.; Zhao, D.; Han, J.; Zhou, J.; Xiang, H. Enoyl-CoA hydratase mediates polyhydroxyalkanoate mobilization in Haloferax mediterranei (2016), Sci. Rep., 6, 24015 .